One subsystem of iAM_Pc455, a genome-scale metabolic model of Plasmodium cynomolgi strain B: 1 reaction and 1 gene.
The model file names no subsystems; reactions are grouped by the subsystem or pathway that their identifiers have in BiGG, VMH, KEGG or MetaCyc, so a group may be only a fragment of its pathway.

1. Trans,trans,cis-geranylgeranyl diphosphate synthase, EC 2.5.1.-
   Farnesyl diphosphate + Isopentenyl diphosphate -> Diphosphate + Trans,trans,cis-Geranylgeranyl diphosphate  (cytosol)
   Genes: PCYB_095270

Subsystem: N-Glycan biosynthesis